L3MBTL2-AS1 (Homo sapiens): relations recorded in Comparative Toxicogenomics Database

L3MBTL2-AS1 is affected by sodium arsenite [PMID 34032870].